Curated chemical-gene interactions, Comparative Toxicogenomics Database
Organism: Homo sapiens

The compound results in decreased activity of protein:
- ABCB1 (PMID 15967469)

Interactions in context:
- the compound inhibits the reaction [ABCB1 protein results in decreased secretion of Doxorubicin] (PMID 15967469)

Compound: CJX1, amlodipine derivative (MeSH C504653)
